Organism: Mesembryanthemum crystallinum (Common ice plant) (Cryophytum crystallinum)

Member: Phosphoenolpyruvate carboxylase 2, gene PPC2, UniProt P16097, EC 4.1.1.31
  oxaloacetate + phosphate = phosphoenolpyruvate + hydrogencarbonate [RHEA:28370]
  Cofactors: Mg(2+)
  Location: Cytoplasm
  Function: Through the carboxylation of phosphoenolpyruvate (PEP) it forms oxaloacetate, a four-carbon dicarboxylic acid source for the tricarboxylic acid cycle.

Pathway: C3 acid pathway (photosynthesis) in Mesembryanthemum crystallinum (Common ice plant) (Cryophytum crystallinum).
